Altered, Ca2+-calmodulin activated signal transduction leads to Impairment, Learning and memory
Key event relationship 1310, AOP-Wiki
Upstream event: Altered, Ca2+-calmodulin activated signal transduction
Downstream event: Impairment, Learning and memory

Part of:
- Nicotinic acetylcholine receptor activation contributes to abnormal foraging and leads to colony death/failure 1 (AOP 77)
- Nicotinic acetylcholine receptor activation contributes to abnormal foraging and leads to colony loss/failure (AOP 87)
- Nicotinic acetylcholine receptor activation contributes to abnormal foraging and leads to colony loss/failure via abnormal role change within caste (AOP 88)
- Nicotinic acetylcholine receptor activation followed by desensitization contributes to abnormal foraging and directly leads to colony loss/failure (AOP 89)